Curated chemical-gene interactions, Comparative Toxicogenomics Database
Organism: Oncorhynchus mykiss

Effects on cell and tissue processes:
- [[cyhalothrin co-treated with chlorantranilipole] affects glycogen metabolic process] which results in decreased abundance of the compound, in Hepatocytes (PMID 36813254)
- [Vitamin A co-treated with Cholecalciferol co-treated with Vitamin E co-treated with Ascorbic Acid] inhibits the reaction [[[cyhalothrin co-treated with chlorantranilipole] affects glycogen metabolic process] which results in decreased abundance of the compound], in Hepatocytes (PMID 36813254)

Compound: Glycogen (MeSH D006003)
